Phenylpropanoid biosynthesis in Pinus pinaster (Maritime pine)

Class: Aromatic compound metabolism

Member: Probable caffeoyl-CoA O-methyltransferase, UniProt P81081, EC 2.1.1.104
  (E)-caffeoyl-CoA + S-adenosyl-L-methionine = (E)-feruloyl-CoA + S-adenosyl-L-homocysteine + H(+) [RHEA:16925]
  Cofactors: a divalent metal cation
  Function: Methylates caffeoyl-CoA to feruloyl-CoA and 5-hydroxyferuloyl-CoA to sinapoyl-CoA. Plays a role in the synthesis of feruloylated polysaccharides. Involved in the reinforcement of the plant cell wall. Also involved in the responding to wounding or pathogen challenge by the increased formation of cell wall-bound ferulic acid polymers.
